nonaprenyl diphosphate biosynthesis I

Organism: Synechococcus elongatus PCC 7942
Source: SynelCyc 26.5

Identifier: PWY-5805
Synonyms: solanesyl diphosphate biosynthesis; solanesyl pyrophosphate biosynthesis
Pathway class: Polyprenyl Biosynthesis
Linked pathways: all-trans-nonaprenyl diphosphate -> plastoquinol-9 biosynthesis II; geranyl diphosphate -> geranyl diphosphate biosynthesis

Steps:
1. geranyl diphosphate + 7 isopentenyl diphosphate => all-trans-nonaprenyl diphosphate + 7 diphosphate (EC 2.5.1.84; TRANS-OCTAPRENYLTRANSTRANSFERASE-RXN)
   enzyme: all-trans-nonaprenyl-diphosphate synthase, encoded by hepB (SYNPCC7942_2362)

Genes (1): hepB
